AMP biosynthesis via salvage pathway in Pseudomonas putida (strain W619)

Class: Purine metabolism

Sub-pathway: AMP from ADP
Step 1 of 1: Adenylate kinase, gene adk (PputW619_4111), UniProt B1JD29, EC 2.7.4.3
  AMP + ATP = 2 ADP [RHEA:12973]
  Location: Cytoplasm
  Evidence for the pathway: by sequence model

Sub-pathway: AMP from adenine
Step 1 of 1: Adenine phosphoribosyltransferase, gene apt (PputW619_3584), UniProt B1JBZ0, EC 2.4.2.7
  AMP + diphosphate = 5-phospho-alpha-D-ribose 1-diphosphate + adenine [RHEA:16609]
  Location: Cytoplasm
  Evidence for the pathway: by sequence model
